Protein: CTDP1 (CTD phosphatase 1)
Species: Homo sapiens
Database: PhosphoSitePlus regulatory sites
Protein type: EC 3.1.3.16; Motility/polarity/chemotaxis; PHOSPHATASE; Protein phosphatase, Ser/Thr (non-receptor); Transcription initiation complex
UniProt: Q9Y5B0

Modified sites with a known effect (5):
- S575 phosphorylation: AGESLDQsMEEEEEE | function: molecular association, regulation; enzymatic activity, induced | process: transcription, induced | protein binding: GTF2F2 (induced) | PMID 12591939
- T584 phosphorylation: EEEEEEDtDEDDHLI | function: molecular association, regulation; enzymatic activity, induced | process: transcription, altered | protein binding: GTF2F1 (induced) | PMID 15723518; 19215094
- S740 phosphorylation: TKAQRENsPAAFPDR | domain FCP1_C | function: molecular association, regulation; enzymatic activity, induced | process: transcription, induced | protein binding: GTF2F2 (induced) | PMID 12591939
- S942 phosphorylation: SSNEDEGsSSEADEM | domain FCP1_C | function: molecular association, regulation; enzymatic activity, induced | process: transcription, altered | protein binding: GTF2F1 (induced) | PMID 15723518; 19215094
- S944 phosphorylation: NEDEGSSsEADEMAK | domain FCP1_C | function: molecular association, regulation; enzymatic activity, induced | process: transcription, altered | protein binding: GTF2F1 (induced) | PMID 15723518; 19215094
